dermatan sulfate degradation I (bacterial) (MetaCyc pathway)

5 reactions in ModelSEED biochemistry, ordered through shared intermediates.

1. Dermatan-Sulfate <=> 4-Deoxy-beta-D-gluc-4-enuronosyl-(1,3)-N-acetyl-D-galactosamine 4-sulfate
  chondroitin ABC eliminase (ambiguous), rxn18948; EC 4.2.2.19, 4.2.2.20
2. H2O + 4-Deoxy-beta-D-gluc-4-enuronosyl-(1,3)-N-acetyl-D-galactosamine 4-sulfate => Sulfate + H+ + 4-Deoxy-beta-D-gluc-4-enuronosyl-(1,3)-N-acetyl-D-galactosamine
  4-Deoxy-beta-D-gluc-4-enuronosyl-(1,3)-N-acetyl-D-galactosamine-4-sulfate 4-sulfohydrolase, rxn02511; EC 3.1.6.9
3. H2O + 4-Deoxy-beta-D-gluc-4-enuronosyl-(1,3)-N-acetyl-D-galactosamine <=> N-Acetyl-beta-D-galactosamine + 5-keto-4-deoxyuronate
  gellan tetrasaccharide unsaturated glucuronyl hydrolase, rxn22505; EC 3.2.1.179; dG'0 4.9 +/- 0.7 kcal/mol (eQuilibrator)
4. (nothing) => 4-Deoxy-beta-D-gluc-4-enuronosyl-(1,3)-N-acetyl-D-galactosamine 4-sulfate
  chondroitin-sulfate-ABC exolyase, rxn18951; EC 4.2.2.21
5. H2O + 4-Deoxy-beta-D-gluc-4-enuronosyl-(1,3)-N-acetyl-D-galactosamine => 5-Dehydro-4-deoxy-D-glucuronate + N-acetyl-D-galactosamine
  unnamed reaction, rxn48322; dG'0 -3.1 +/- 0.5 kcal/mol (eQuilibrator)

Classes: Glycosaminoglycan Degradation; Polysaccharide Degradation; Polymeric Compound Degradation; Carbohydrate Degradation; Degradation/Utilization/Assimilation